Pore-Forming β-Defensin (β-Defensin)
Organism: Homo sapiens
Source: TCDB, family

Members (4):
1. DEFB1, DEFB103B, DEFB4A, SPAG11B